Salicylic Acid
Bos taurus, Comparative Toxicogenomics Database, MeSH D020156

Salicylic Acid results in decreased activity of protein:
- LPO (PMID 28594102)

Effects on cell and tissue processes:
- [[triphenylphosphinesilver binds to Salicylic Acid] which binds to Nucleic Acids, Nucleotides, and Nucleosides] which results in increased DNA modification, in Thymus Gland (PMID 22552402)
